MNXR119649: reaction in the MetaNetX namespace

Reaction: poacic acid + O2 = 5-formylferulate + H(+) + vanillin
Mass and charge balanced.
Compounds:
- poacic acid (MNXM147806; chebi:156511), C19H18O6, charge 0, SMILES COC1=CC(/C=C/C2=C(O)C(OC)=CC(/C=C/C(=O)O)=C2)=CC=C1O
- O2 (MNXM735438; chebi:15379), O2, charge 0, SMILES O=O
- 5-formylferulate (MNXM148671; metacycM:CPD-17081), C11H9O5, charge -1, SMILES COC1=CC(/C=C/C(=O)[O-])=CC(C=O)=C1O
- H(+) (MNXM1; mnx:PROTON), H, charge 1, SMILES [H+]
- vanillin (MNXM754; chebi:18346), C8H8O3, charge 0, SMILES COC1=CC(C=O)=CC=C1O
EC numbers: 1.13.11

The same reaction in each source database:
- MetaCyc RXN-15820: 4,2'-dihydroxy-3,3'-dimethoxy-5'-(2''-carboxyvinyl)stilbene + dioxygen => 5-formylferulate + vanillin
- ModelSEED rxn40796: O2 + (2E)-3-{4-hydroxy-3-[(E)-2-(4-hydroxy-3-methoxyphenyl)ethenyl]-5-methoxyphenyl}prop-2-enoate = Vanillin + 5-formylferulate
